Automatic matches of the figure's words to Homo sapiens gene names (unchecked): ELF2, EIF2S1, EIF2S3, EIF2S2, EIF2AK3, ATF4, DDIT3

Caption: ONC201 increases endoplasmic reticulum stress in both high‐grade and low‐grade ovarian cancer cells; overwhelming pro‐survival signals and activating the pro‐death arm of the unfolded protein response pathway. In addition, a weekly oral dose of ONC201 lowers the tumor burden in mice. This is a promising therapeutic agent in OVCA treatment and should be considered for clinical translation
Paper: ONC201 induces the unfolded protein response (UPR) in high‐ and low‐grade ovarian carcinoma cell lines and leads to cell death regardless of platinum sensitivity. Marufa Rumman, et al. Cancer Med. 2021 May;10(10):3373-3387. PMC8124100, F7
Pathway figure: ONC201 induces the unfolded protein response (UPR) in high‐ and low‐grade ovarian carcinoma cell lines and leads to cell death regardless of platinum sensitivity
